MMP25: innate immunity interactions
Curated in InnateDB. Organism: Homo sapiens.

- MMP25 interacts with CREB1 (physical association; MMP25 dna). chromatin immunoprecipitation array, lymphocyte, chronic myeloid leukemia cell line, PMID 18160048